Compound: I-123 BMIPP
KEGG compound C13426
Also called: 123I-15-(p-iodophenyl)-3-R,S-methylpentadecanoic acid; I-123-beta-methyl-p-iodophenyl-methylpentadecanoic acid

Properties
Formula: C22H35IO2
Exact mass: 454.1693
Mol weight: 458.42

Comment
Same as: D06608

Cross-references
CAS: 123748-56-1
PubChem: 586168
KNApSAcK: C00028008
NIKKAJI: J1.257.467C
